Caption: Schematic of glucose metabolism and deuterium glucose tracing(A) Schematic of glucose metabolism. NADH/NAD+-dependent reactions catalyzed by cGPD, GAPDH, PHGDH and LDH are highlighted. cGPD: cytosolic glycerol-3-phosphate dehydrogenase; GAPDH: glyceraldehyde-3-phosphate dehydrogenase; PHGDH: phosphoglycerate dehydrogenase. LDH: lactate dehydrogenase.(B) Schematic of [4-2H]-glucose tracing of NADH. The 2H can be transferred to NADH at the step catalyzed by GAPDH and then to Gro3P catalyzed by cGPD. DHAP: dihydroxyacetone phosphate; G3P: glyceraldehyde-3-phosphate; Gro3P: glycerol-3-phosphate.(C) Schematic of [3-2H]-glucose tracing of NADPH. The 2H can be transferred to NADPH in the oxidative pentose phosphate pathway. G6P: glucose-6-phosphate; 6PG: 6-phosphogluconate; R5P: ribose-5-phosphate.
Paper: Protocols for analyzing metabolic derangements caused by increased NADH/NAD+ ratio in cell lines and in mice. Shanshan Liu, et al. STAR Protoc. 2022 Mar 18;3(1):101120. PMC8784396, F1
Pathway figure: Protocols for analyzing metabolic derangements caused by increased NADH/NAD+ ratio in cell lines and in mice
